Data on one enzyme class from the literature (BRENDA)
Reaction: (+)-copalyl diphosphate + H2O = (+)-copalol + diphosphate
Reaction and mechanism in Mycobacterium tuberculosis: (+)-copalyl diphosphate + H2O = (+)-copalol + diphosphate (products of Mycobacterium tuberculosis gene product Rv3378c are 40% (+)-copalool, 12% manool, 15% 13-epi-manool. Enzyme catalyzes the removal reaction of the diphosphate moiety, followed by addition of water to the generated cation) [Hoshino 2011]
Substrates and products in Mycobacterium tuberculosis: (+)-copalyl diphosphate + H2O -> (+)-copalol + diphosphate (product: products of Mycobacterium tuberculosis gene product Rv3378c are 40% (+)-copalool, 12% manool, 15% 13-epi-manool) [Hoshino 2011]
Metals and ions in Mycobacterium tuberculosis: Mg2+ (essentially required) [Hoshino 2011]
pH optimum in Mycobacterium tuberculosis: 7 [Hoshino 2011]
pH range in Mycobacterium tuberculosis: 5.5-9 [Hoshino 2011]
Temperature optimum in Mycobacterium tuberculosis: 45 °C [Hoshino 2011]
Cloning in Mycobacterium tuberculosis: expression in Escherichia coli [Hoshino 2011]
Substrates and products in Mycobacterium tuberculosis H37Rv: (+)-copalyl diphosphate + H2O -> (+)-copalol + diphosphate (product: products of Mycobacterium tuberculosis gene product Rv3378c are 40% (+)-copalool, 12% manool, 15% 13-epi-manool) [Hoshino 2011]

Enzyme: EC 4.2.3.B30: (+)-copalol synthase.
Class: Lyases > Carbon-oxygen lyases > Acting on phosphates
Synonyms: Rv3378c
Protein in Mycobacterium tuberculosis: Rv3378c (P9WJ61) (putative) [Hoshino 2011]
Names used in Mycobacterium tuberculosis: Rv3378c [Hoshino 2011]
Protein in Mycobacterium tuberculosis H37Rv: Rv3378c (P9WJ61) (putative) [Hoshino 2011]

References:
[Hoshino 2011] Hoshino, T.; Nakano, C.; Ootsuka, T.; Shinohara, Y.; Hara, T. Substrate specificity of Rv3378c, an enzyme from Mycobacterium tuberculosis, and the inhibitory activity of the bicyclic diterpenoids against macrophage phagocytosis (2011), Org. Biomol. Chem., 9, 2156-2165.